Organism: Dictyostelium discoideum (Social amoeba)

Member: Decaprenyl-diphosphate synthase, gene coq1, UniProt Q54VJ9, EC 2.5.1.91
  7 isopentenyl diphosphate + (2E,6E)-farnesyl diphosphate = all-trans-decaprenyl diphosphate + 7 diphosphate [RHEA:27802]
  Cofactors: Mg(2+)
  Location: Mitochondrion
Member: 4-hydroxybenzoate polyprenyltransferase, mitochondrial, gene coq2, UniProt Q54U71, EC 2.5.1.39
  an all-trans-polyprenyl diphosphate + 4-hydroxybenzoate = a 4-hydroxy-3-(all-trans-polyprenyl)benzoate + diphosphate [RHEA:44504]
  Cofactors: Mg(2+)
  Location: Mitochondrion inner membrane; Multi-pass membrane protein; Matrix side
  Evidence for the pathway: by sequence model
Member: Ubiquinone biosynthesis O-methyltransferase, mitochondrial, gene coq3, UniProt Q54XD0, EC 2.1.1.64, 2.1.1.-, 2.1.1.114
  a 3,4-dihydroxy-5-(all-trans-polyprenyl)benzoate + S-adenosyl-L-methionine = a 4-hydroxy-3-methoxy-5-(all-trans-polyprenyl)benzoate + S-adenosyl-L-homocysteine + H(+) [RHEA:44452]
  a 3-demethylubiquinone + S-adenosyl-L-methionine = a ubiquinone + S-adenosyl-L-homocysteine [RHEA:81215]
  a 3-demethylubiquinol + S-adenosyl-L-methionine = a ubiquinol + S-adenosyl-L-homocysteine + H(+) [RHEA:44380]
  Cofactors: Mg(2+)
  Location: Mitochondrion inner membrane; Peripheral membrane protein; Matrix side
  Evidence for the pathway: by sequence model
Member: Ubiquinone biosynthesis protein COQ4 homolog, mitochondrial, gene coq4, UniProt Q54CZ2, EC 4.1.1.130
  a 4-hydroxy-3-methoxy-5-(all-trans-polyprenyl)benzoate + H(+) = a 2-methoxy-6-(all-trans-polyprenyl)phenol + CO2 [RHEA:81179]
  Cofactors: Zn(2+)
  Location: Mitochondrion inner membrane; Peripheral membrane protein; Matrix side
  Evidence for the pathway: by sequence model
Member: 2-methoxy-6-polyprenyl-1,4-benzoquinol methylase, mitochondrial, gene coq5, UniProt Q54VN2, EC 2.1.1.201
  a 2-methoxy-6-(all-trans-polyprenyl)benzene-1,4-diol + S-adenosyl-L-methionine = a 5-methoxy-2-methyl-3-(all-trans-polyprenyl)benzene-1,4-diol + S-adenosyl-L-homocysteine + H(+) [RHEA:28286]
  Location: Mitochondrion inner membrane; Peripheral membrane protein; Matrix side
  Function: Methyltransferase required for the conversion of 2-polyprenyl-6-methoxy-1,4-benzoquinol (DDMQH2) to 2-polyprenyl-3-methyl-6-methoxy-1,4-benzoquinol (DMQH2).
  Evidence for the pathway: by sequence model
Member: Ubiquinone biosynthesis monooxygenase COQ6, mitochondrial, gene coq6, UniProt Q54EN1, EC 1.14.15.45, 1.14.15.46
  a 4-hydroxy-3-(all-trans-polyprenyl)benzoate + 2 reduced [2Fe-2S]-[ferredoxin] + O2 + 2 H(+) = a 3,4-dihydroxy-5-(all-trans-polyprenyl)benzoate + 2 oxidized [2Fe-2S]-[ferredoxin] + H2O [RHEA:81195]
  a 2-methoxy-6-(all-trans-polyprenyl)phenol + 2 reduced [2Fe-2S]-[ferredoxin] + O2 + 2 H(+) = a 2-methoxy-6-(all-trans-polyprenyl)benzene-1,4-diol + 2 oxidized [2Fe-2S]-[ferredoxin] + H2O [RHEA:81183]
  Cofactors: FAD
  Location: Mitochondrion inner membrane; Peripheral membrane protein; Matrix side
  Function: FAD-dependent monooxygenase required for two non-consecutive steps during ubiquinone biosynthesis. Required for the C5-ring hydroxylation during ubiquinone biosynthesis by catalyzing the hydroxylation of 4-hydroxy-3-(all-trans-polyprenyl)benzoic acid to 3,4-dihydroxy-5-(all-trans-polyprenyl)benzoic acid. Also acts downstream of coq4, for the C1-hydroxylation during ubiquinone biosynthesis by catalyzing the hydroxylation of 2-methoxy-6-(all-trans-polyprenyl)phenol to 2-methoxy-6-(all-trans-polyprenyl)benzene-1,4-diol. The electrons required for the hydroxylation reaction are funneled indirectly to coq6 from NADPH via a ferredoxin/ferredoxin reductase system.
  Evidence for the pathway: by sequence model
Member: NADPH-dependent 3-demethoxyubiquinone 3-hydroxylase, mitochondrial, gene coq7, UniProt Q54VB3, EC 1.14.13.253
  a 5-methoxy-2-methyl-3-(all-trans-polyprenyl)benzoquinone + NADH + O2 => a 3-demethylubiquinone + NAD(+) + H2O [RHEA:81211]
  Cofactors: Fe cation
  Location: Mitochondrion inner membrane; Peripheral membrane protein; Matrix side
  Evidence for the pathway: by sequence model
Member: Probable ubiquinone biosynthesis protein coq9, mitochondrial, gene coq9, UniProt Q86HS0
  Location: Mitochondrion
  Function: Membrane-associated protein that warps the membrane surface to access and bind aromatic isoprenes with high specificity, including ubiquinone (CoQ) isoprene intermediates and presents them directly to coq7, therefore facilitating the coq7-mediated hydroxylase step. Participates in the biosynthesis of coenzyme Q, also named ubiquinone, an essential lipid-soluble electron transporter for aerobic cellular respiration.
  Evidence for the pathway: by similarity
Member: NAD(P)H oxidoreductase RTN4IP1, mitochondrial, gene rtn4ip1, UniProt Q54II4, EC 1.6.5.2
  a quinone + NADH + H(+) = a quinol + NAD(+) [RHEA:46160]
  a quinone + NADPH + H(+) = a quinol + NADP(+) [RHEA:46164]
  Location: Mitochondrion matrix
  Evidence for the pathway: by similarity

Pathway: ubiquinone biosynthesis (cofactor biosynthesis) in Dictyostelium discoideum (Social amoeba).
